ModelSEED biochemistry: compounds

ML-236C (cpd09768): formula C18H26O3, charge 0, mass 290.0; SMILES C[C@H]1C=CC2=CCCC[C@@H]2[C@H]1CC[C@@H]1C[C@@H](O)CC(=O)O1; InChIKey NXIASLUNMKAUTN-WFKFIOEPSA-N; KEGG C14043
C25-Epoxy-apo-aldehyde (cpd09770): formula C25H34O3, charge 0, mass 382.0; SMILES C\C(C=O)=C/C=C/C=C(C)/C=C/C=C(C)/C=C/[C@@]12O[C@]1(C)C[C@@H](O)CC2(C)C; InChIKey CAXVJDRXJFKYQP-LKODNMENSA-N; synonyms (2E,4E,6E,8E,10E,12E)-13-[(1S,4S,6R)-4-hydroxy-2,2,6-trimethyl-7-oxabicyclo[4.1.0]hept-1-yl]-2,7,11-trimethyltrideca-2,4,6,8,10,12-hexaenal; (3S,5R,6S)-5,6-Epoxy-3-hydroxy-5,6-dihydro-12'-apo-beta-caroten-12'-al; (3S,5R,6S)-5,6-epoxy-3-hydroxy-5,6-dihydro-12'-apo-beta-caroten-12'-al; KEGG C14045; MetaCyc CPD-7280; ChEBI 34597; reaction: O2 + 9-cis-Violaxanthin => Xanthoxin + C25-Epoxy-apo-aldehyde (rxn04762)
9,10-Dihydroergocornine methanesulfonate (cpd09771): formula C32H45N5O8S, charge 0, mass 658.0; SMILES CC(C)[C@H]1C(=O)N2CCC[C@H]2[C@]2(O)O[C@](NC(=O)[C@@H]3C[C@@H]4c5cccc6[nH]cc(c56)C[C@H]4[NH+](C)C3)(C(C)C)C(=O)N12.CS(=O)(=O)[O-]; InChIKey UOOWRCRLTSXSAV-GSZJWLEYSA-N; KEGG C14053
Dihydro-beta-ergocryptine mesylate (cpd09772): formula C33H47N5O8S, charge 0, mass 672.0; SMILES CC[C@H](C)[C@H]1C(=O)N2CCC[C@H]2[C@]2(O)O[C@](NC(=O)[C@@H]3C[C@@H]4c5cccc6[nH]cc(c56)C[C@H]4[NH+](C)C3)(C(C)C)C(=O)N12.CS(=O)(=O)[O-]; InChIKey YKEUOHBRJUALFI-ILSKZLILSA-N; KEGG C14054
Leucomycin A1 (cpd09773): formula C40H68NO14, charge 1, mass 786.0; SMILES CO[C@@H]1[C@@H](O[C@@H]2O[C@H](C)[C@@H](O[C@H]3C[C@@](C)(O)[C@@H](OC(=O)CC(C)C)[C@H](C)O3)[C@H]([NH+](C)C)[C@H]2O)[C@@H](CC=O)C[C@@H](C)[C@@H](O)/C=C/C=C/C[C@@H](C)OC(=O)C[C@H]1O; InChIKey IEMDOFXTVAPVLX-YWQHLDGFSA-O; KEGG C14056
Leucomycin A4 (cpd09774): formula C41H68NO15, charge 1, mass 814.0; SMILES CCCC(=O)O[C@H]1[C@H](C)O[C@@H](O[C@H]2[C@H]([NH+](C)C)[C@@H](O)[C@H](O[C@H]3[C@@H](CC=O)C[C@@H](C)[C@@H](O)/C=C/C=C/C[C@@H](C)OC(=O)C[C@@H](OC(C)=O)[C@@H]3OC)O[C@@H]2C)C[C@@]1(C)O; InChIKey XVTMRUKLMXPAKO-RXUUKHTDSA-O; KEGG C14057
Leucomycin A5 (cpd09775): formula C39H66NO14, charge 1, mass 772.0; SMILES CCCC(=O)O[C@H]1[C@H](C)O[C@@H](O[C@H]2[C@H]([NH+](C)C)[C@@H](O)[C@H](O[C@H]3[C@@H](CC=O)C[C@@H](C)[C@@H](O)/C=C/C=C/C[C@@H](C)OC(=O)C[C@@H](O)[C@@H]3OC)O[C@@H]2C)C[C@@]1(C)O; InChIKey JZVYPSLDMXOITF-MJRCUCNNSA-O; KEGG C14058
Leucomycin A6 (cpd09776): formula C40H66NO15, charge 1, mass 800.0; SMILES CCC(=O)O[C@H]1[C@H](C)O[C@@H](O[C@H]2[C@H]([NH+](C)C)[C@@H](O)[C@H](O[C@H]3[C@@H](CC=O)C[C@@H](C)[C@@H](O)/C=C/C=C/C[C@@H](C)OC(=O)C[C@@H](OC(C)=O)[C@@H]3OC)O[C@@H]2C)C[C@@]1(C)O; InChIKey ABTSKZKCMFRYNP-HUFPKKMTSA-O; KEGG C14059
Leucomycin A7 (cpd09777): formula C38H64NO14, charge 1, mass 758.0; SMILES CCC(=O)O[C@H]1[C@H](C)O[C@@H](O[C@H]2[C@H]([NH+](C)C)[C@@H](O)[C@H](O[C@H]3[C@@H](CC=O)C[C@@H](C)[C@@H](O)/C=C/C=C/C[C@@H](C)OC(=O)C[C@@H](O)[C@@H]3OC)O[C@@H]2C)C[C@@]1(C)O; InChIKey CQSPEFZMAFYKML-RQWHEHCQSA-O; KEGG C14060
Leucomycin A8 (cpd09778): formula C39H64NO15, charge 1, mass 786.0; SMILES CO[C@@H]1[C@@H](O[C@@H]2O[C@H](C)[C@@H](O[C@H]3C[C@@](C)(O)[C@@H](OC(C)=O)[C@H](C)O3)[C@H]([NH+](C)C)[C@H]2O)[C@@H](CC=O)C[C@@H](C)[C@@H](O)/C=C/C=C/C[C@@H](C)OC(=O)C[C@H]1OC(C)=O; InChIKey ZGKBDJKFINKSNH-FRFMCBNZSA-O; KEGG C14061
Leucomycin A9 (cpd09779): formula C37H62NO14, charge 1, mass 744.0; SMILES CO[C@@H]1[C@@H](O[C@@H]2O[C@H](C)[C@@H](O[C@H]3C[C@@](C)(O)[C@@H](OC(C)=O)[C@H](C)O3)[C@H]([NH+](C)C)[C@H]2O)[C@@H](CC=O)C[C@@H](C)[C@@H](O)/C=C/C=C/C[C@@H](C)OC(=O)C[C@H]1O; InChIKey LOJFCOBMHWVESZ-MXYURFFASA-O; KEGG C14062
Leucomycin A13 (cpd09780): formula C41H70NO14, charge 1, mass 800.0; SMILES CCCCCC(=O)O[C@H]1[C@H](C)O[C@@H](O[C@H]2[C@H]([NH+](C)C)[C@@H](O)[C@H](O[C@H]3[C@@H](CC=O)C[C@@H](C)[C@@H](O)/C=C/C=C/C[C@@H](C)OC(=O)C[C@@H](O)[C@@H]3OC)O[C@@H]2C)C[C@@]1(C)O; InChIKey CUDHGRIZNLIHBG-TYBIZVFLSA-O; KEGG C14063
Phthalocyanine (cpd09781): formula C32H18N8, charge 0, mass 514.0; SMILES c1ccc2c(c1)-c1nc-2nc2[nH]c(nc3nc(nc4[nH]c(n1)c1ccccc41)-c1ccccc1-3)c1ccccc21; InChIKey IEQIEDJGQAUEQZ-UHFFFAOYSA-N; synonyms 29H,31H-Phthalocyanine; Pigment blue 16; KEGG C14077
Congo red (cpd09782): formula C32H22N6Na2O6S2, charge 0, mass 650.0; SMILES Nc1c(N=Nc2ccc(-c3ccc(N=Nc4cc(S(=O)(=O)[O-])c5ccccc5c4N)cc3)cc2)cc(S(=O)(=O)[O-])c2ccccc12.[Na+].[Na+]; InChIKey IQFVPQOLBLOTPF-UHFFFAOYSA-L; synonyms Direct red 28; Sodium diphenyldiazo-bis-alpha-naphthylaminesulfonate; KEGG C14078
CBS 113A (cpd09784): formula C10H10ClN2OS, charge -1, mass 206.0; SMILES Cc1ccc(Nc2nccs2)c(O)c1.[Cl-]; InChIKey OAQDENGCTUPZEL-UHFFFAOYSA-M; KEGG C14081
4-Formylsalicylic acid (cpd09803): formula C8H5O4, charge -1, mass 165.0; SMILES O=Cc1ccc(C(=O)[O-])c(O)c1; InChIKey JQSSYLDZHAPSJO-UHFFFAOYSA-M; synonyms 4-Formyl-2-hydroxybenzoic acid; KEGG C14100; reaction: 2-Naphthaldehyde => 4-Formylsalicylic acid (rxn04738)
4-Hydroxymethylcatechol (cpd09813): formula C7H8O3, charge 0, mass 140.0; SMILES OCc1ccc(O)c(O)c1; InChIKey PCYGLFXKCBFGPC-UHFFFAOYSA-N; synonyms 3,4-Dihydroxybenzyl alcohol; KEGG C14110; reaction: NADH + O2 + 2 H+ + 4-Hydroxymethylsalicylate => H2O + NAD + CO2 + 4-Hydroxymethylcatechol (rxn04745)
cis-2-Carboxycyclohexyl-acetic acid (cpd09815): formula C9H12O4, charge -2, mass 184.0; SMILES O=C([O-])C[C@@H]1CCCC[C@@H]1C(=O)[O-]; InChIKey GCGCKIUIBPEAQE-BQBZGAKWSA-L; KEGG C14112; reaction: 5,6,7,8-Tetrahydro-2-naphthoic acid => cis-2-Carboxycyclohexyl-acetic acid (rxn04709)
Decahydro-2-naphthoic acid (cpd09816): formula C11H17O2, charge -1, mass 181.0; SMILES O=C([O-])C1CCC2CCCCC2C1; InChIKey MYVFQFVSXKPBEM-UHFFFAOYSA-M; synonyms Decahydro-2-naphthalenecarboxylic acid; KEGG C14113; reaction: Decahydro-2-naphthoic acid => 6 H+ + 5,6,7,8-Tetrahydro-2-naphthoic acid (rxn04708)
R207910 (cpd09824): formula C32H32BrN2O2, charge 1, mass 556.0; SMILES COc1nc2ccc(Br)cc2cc1[C@@H](c1ccccc1)C(O)(CC[NH+](C)C)c1cccc2ccccc12; InChIKey QUIJNHUBAXPXFS-XLJNKUFUSA-O; synonyms 1-(6-Bromo-2-methoxy-quinolin-3-yl)-4-dimethylamino-2-naphthalen-1- yl-1-phenyl-butan-2-ol; 1-(6-Bromo-2-methoxy-quinolin-3-yl)-4-dimethylamino-2-naphthalen-1-yl-1-phenyl-butan-2-ol; KEGG C14122
BMS-268770 (cpd09825): formula C23H31N4O4S2, charge 1, mass 491.0; SMILES CC(C)(C)c1cnc(CSc2cnc(CC(=O)Nc3ccc(C[NH2+]C(CO)CO)cc3)s2)o1; InChIKey UFOXIKRFTOAYEM-UHFFFAOYSA-O; KEGG C14123
UR-12947 (cpd09826): formula C26H37N5O5S2, charge 0, mass 563.0; SMILES CC(C)c1nc(N2CCC(C3CC[NH2+]CC3)CC2)sc1C(=O)NC[C@H](NS(=O)(=O)c1ccccc1)C(=O)[O-]; InChIKey MEZPFQCSPHLLNE-NRFANRHFSA-N; KEGG C14125
Ro 61-8048 (cpd09827): formula C17H14N3O6S2, charge -1, mass 420.0; SMILES COc1ccc(S(=O)(=O)[N-]c2nc(-c3cccc([N+](=O)[O-])c3)cs2)cc1OC; InChIKey OVHKVTFKWLLESA-UHFFFAOYSA-N; KEGG C14126
MZ-338 (cpd09828): formula C21H31N4O5S, charge 1, mass 451.0; SMILES COc1cc(O)c(C(=O)Nc2nc(C(=O)NCC[NH+](C(C)C)C(C)C)cs2)cc1OC; InChIKey TWHZNAUBXFZMCA-UHFFFAOYSA-O; synonyms Acotiamide; KEGG C14127
CGH 2466 (cpd09829): formula C14H9Cl2N3S, charge 0, mass 321.0; SMILES Nc1nc(-c2ccc(Cl)c(Cl)c2)c(-c2ccncc2)s1; InChIKey BEPGKLOHQTXUHX-UHFFFAOYSA-N; KEGG C14128
SSR 125543 (cpd09830): formula C27H28ClFN2OS, charge 0, mass 482.0; SMILES C#CCN(c1nc(-c2cc(C)c(OC)cc2Cl)c(C)s1)[C@@H](CC1CC1)c1ccc(C)c(F)c1; InChIKey IEAKXXNRGSLYTQ-DEOSSOPVSA-N; KEGG C14129
2-tert-Butylphenol (cpd09831): formula C10H14O, charge 0, mass 150.0; SMILES CC(C)(C)c1ccccc1O; InChIKey WJQOZHYUIDYNHM-UHFFFAOYSA-N; synonyms 2-(1,1-dimethylethyl)phenol; 2-t-butylphenol; 2-tert-butyl-1-hydroxybenzene; o-t-butylphenol; phenol, 2-(1,1-dimethylethyl)-; phenol, o-(tert-butyl)-; phenol, o-tert-butyl-; KEGG C14130; MetaCyc CPD-14172
4-Octylphenol (cpd09833): formula C14H22O, charge 0, mass 206.0; SMILES CCCCCCCCc1ccc(O)cc1; InChIKey NTDQQZYCCIDJRK-UHFFFAOYSA-N; synonyms 4-n-Octylphenol; p-Octylphenol; KEGG C14132
o,p'-DDE (cpd09834): formula C14H8Cl4, charge 0, mass 316.0; SMILES ClC(Cl)=C(c1ccc(Cl)cc1)c1ccccc1Cl; InChIKey ZDYJWDIWLRZXDB-UHFFFAOYSA-N; synonyms 1,1-Dichloro-2-(o-chlorophenyl)-2-(p-chlorophenyl)ethylene; 2,2-(2-Chlorophenyl-4'-chlorophenyl)-1,1-dichloroethene; 2,4'-DDE; KEGG C14133
Triphenylethylene (cpd09835): formula C20H16, charge 0, mass 256.0; SMILES C(=C(c1ccccc1)c1ccccc1)c1ccccc1; InChIKey MKYQPGPNVYRMHI-UHFFFAOYSA-N; KEGG C14134
Michler's base (cpd09836): formula C17H22N2, charge 0, mass 254.0; SMILES CN(C)c1ccc(Cc2ccc(N(C)C)cc2)cc1; InChIKey JNRLEMMIVRBKJE-UHFFFAOYSA-N; synonyms 4,4'-Methylenebis(N,N-dimethylaniline); KEGG C14135
HPTE (cpd09837): formula C14H11Cl3O2, charge 0, mass 316.0; SMILES Oc1ccc(C(c2ccc(O)cc2)C(Cl)(Cl)Cl)cc1; InChIKey IUGDILGOLSSKNE-UHFFFAOYSA-N; synonyms 1,1,1-Trichloro-2,2-bis(4-hydroxyphenyl)ethane; p,p'-Hydroxy-DDT; KEGG C14136
2-sec-Butylphenol (cpd09839): formula C10H14O, charge 0, mass 150.0; SMILES CCC(C)c1ccccc1O; InChIKey NGFPWHGISWUQOI-UHFFFAOYSA-N; synonyms 2-(1-Methylpropyl)phenol; 2-(1-methylpropyl)phenol; 2-(2-butyl)phenol; 2-(butan-2-yl)phenol; o-sec-butylphenol; KEGG C14138; MetaCyc CPD-14171
4-sec-Butylphenol (cpd09840): formula C10H14O, charge 0, mass 150.0; SMILES CCC(C)c1ccc(O)cc1; InChIKey ZUTYZAFDFLLILI-UHFFFAOYSA-N; synonyms 1-Hydroxy-4-sec-butylbenzene; 4-(1-Methylpropyl)phenol; KEGG C14139
2-Phenylbutane (cpd09841): formula C10H14, charge 0, mass 134.0; SMILES CCC(C)c1ccccc1; InChIKey ZJMWRROPUADPEA-UHFFFAOYSA-N; synonyms (1-Methylpropyl)benzene; sec-Butylbenzene; KEGG C14142
Cyromazine (cpd09846): formula C6H10N6, charge 0, mass 166.0; SMILES Nc1nc(N)nc(NC2CC2)n1; InChIKey LVQDKIWDGQRHTE-UHFFFAOYSA-N; synonyms 2-Cyclopropylamino-4,6-diamino-s-triazine; N-cyclopropylmelamine; Cyclopropylmelamine; azimethiphos; cypromazine; larvadex; vetrazin; vetrazine; KEGG C14147; MetaCyc CPD-7403; reaction: H2O + H+ + Cyromazine => NH3 + N-Cyclopropylammeline (rxn04779)
Cyclopropylamine (cpd09849): formula C3H8N, charge 1, mass 58.0; SMILES [NH3+]C1CC1; InChIKey HTJDQJBWANPRPF-UHFFFAOYSA-O; synonyms aminocyclopropane; cyclopropanamine; KEGG C14150; MetaCyc CPD-7406; reaction: H2O + H+ + N-Cyclopropylammelide <=> Cyanuric acid + Cyclopropylamine (rxn04781)
alpha-Tocotrienol (cpd09852): formula C29H44O2, charge 0, mass 424.0; SMILES CC(C)=CCC/C(C)=C/CC/C(C)=C/CC[C@]1(C)CCc2c(C)c(O)c(C)c(C)c2O1; InChIKey RZFHLOLGZPDCHJ-XZXLULOTSA-N; synonyms (2R)-2,5,7,8-tetramethyl-2-[(3E,7E)-4,8,12-trimethyltrideca-3,7,11-trien-1-yl]-3,4-dihydro-2H-1-benzopyran-6-ol; (2R)-2,5,7,8-tetramethyl-2-[(3E,7E)-4,8,12-trimethyltrideca-3,7,11-trien-1-yl]-3,4-dihydro-2H-chromen-6-ol; zeta1-tocopherol; KEGG C14153; MetaCyc CPD-15836; ChEBI 33270; BiGG avite2; reaction: S-Adenosyl-L-methionine + gamma-Tocotrienol <=> S-Adenosyl-homocysteine + H+ + alpha-Tocotrienol (rxn40276)
beta-Tocotrienol (cpd09853): formula C28H42O2, charge 0, mass 410.0; SMILES CC(C)=CCC/C(C)=C/CC/C(C)=C/CC[C@]1(C)CCc2c(C)c(O)cc(C)c2O1; InChIKey FGYKUFVNYVMTAM-WAZJVIJMSA-N; synonyms (2R)-2,5,8-trimethyl-2-[(3E,7E)-4,8,12-trimethyltrideca-3,7,11-trien-1-yl]-3,4-dihydro-2H-1-benzopyran-6-ol; (2R)-2,5,8-trimethyl-2-[(3E,7E)-4,8,12-trimethyltrideca-3,7,11-trien-1-yl]-3,4-dihydro-2H-chromen-6-ol; (2R)-3,4-dihydro-2,5,8-trimethyl-2-[(3E,7E)-4,8,12-trimethyl-3,7,11-tridecatrienyl]-2H-1-benzopyran-6-ol; epsilon-tocopherol; KEGG C14154; MetaCyc CPD-15837; ChEBI 33275; reaction: S-Adenosyl-L-methionine + delta-Tocotrienol <=> S-Adenosyl-homocysteine + H+ + beta-Tocotrienol (rxn40277)
Stylisterol A (cpd09856): formula C28H46O3, charge 0, mass 430.0; SMILES CC(C)C(C)/C=C/[C@@H](C)[C@H]1CC[C@@H]2[C@]1(C)CC[C@H]1[C@@]2(O)[C@@H](O)C=C2C[C@@H](O)CC[C@@]21C; InChIKey BGFRISIFIPOKIE-NSBKTGGPSA-N; KEGG C14157
Stylisterol B (cpd09857): formula C28H46O4, charge 0, mass 446.0; SMILES CC(C)C(C)/C=C/[C@@H](C)[C@H]1CC[C@@H]2[C@]1(C)CC[C@@H]1[C@@]3(CO)CC[C@H](O)CC3=C[C@H](O)[C@]12O; InChIKey SYIBODKBOJFRIS-AZEALQJHSA-N; KEGG C14158
Stylisterol C (cpd09858): formula C28H46O3, charge 0, mass 430.0; SMILES CC(C)C(C)/C=C/[C@@H](C)[C@H]1CC[C@H]2[C@@H]3[C@H](O)[C@@H](O)C4=C[C@@H](O)CC[C@]4(C)[C@H]3CC[C@]12C; InChIKey DMGVMSPIKNEWJI-DFSZRRHNSA-N; KEGG C14159